RAB8B: pathway-derived functional interactions
Reactome functional interaction network. Organism: Homo sapiens.

RAB8B is functionally linked, without direction, to [same complex, shared input] TBC1D17.
RAB8B is functionally linked, without direction, to [same complex] OPTN.